MNXR207113: reaction in the MetaNetX namespace

Reaction: (R)-3-Hydroxyoctanoyl-ACP (MNXM1563633) + NADP(+) (MNXM5) = 3-Oxooctanoyl-ACP (MNXM1563642) + NADPH (MNXM738702)
Not balanced or not checked.
Compounds:
- (R)-3-Hydroxyoctanoyl-ACP (MNXM1563633; vmhM:HC01323), C8H15O2S*, charge 0, SMILES [*]SC(=O)C[C@H](O)CCCCC
- NADP(+) (MNXM5; chebi:58349), C21H25N7O17P3, charge -3, SMILES NC(=O)C1=CC=C[N+]([C@@H]2O[C@H](COP(=O)([O-])OP(=O)([O-])OC[C@H]3O[C@@H](N4C=NC5=C4N=CN=C5N)[C@H](OP(=O)([O-])[O-])[C@@H]3O)[C@@H](O)[C@H]2O)=C1
- 3-Oxooctanoyl-ACP (MNXM1563642; vmhM:HC01593), C8H13O2S*, charge 0, SMILES [*]SC(=O)CC(=O)CCCCC
- NADPH (MNXM738702; chebi:57783), C21H26N7O17P3, charge -4, SMILES NC(=O)C1=CN([C@@H]2O[C@H](COP(=O)([O-])OP(=O)([O-])OC[C@H]3O[C@@H](N4C=NC5=C4N=CN=C5N)[C@H](OP(=O)([O-])[O-])[C@@H]3O)[C@@H](O)[C@H]2O)C=CC1

The same reaction in each source database:
- VMH r0694: Nicotinamide adenine dinucleotide phosphate + (R)-3-Hydroxyoctanoyl-ACP => h + Nicotinamide adenine dinucleotide phosphate - reduced + 3-Oxooctanoyl-ACP
